Organism: Homo sapiens

Regulation collected from pathway and interaction resources:
- hsa-miR-373-3p targets the mRNA of [this gene product] [miRecords; PMID 15685193]
- Binding partners, no direction known: VPS29 [HINT, IntAct; PMID 11102511, 16732284, 17891154, 26496610, 33961781, 35271311, 37172566]; VPS35 [DIP, HINT, HuRI, IntAct, Lit-BM-17; PMID 16732284, 17891154, 24747528, 11102511, 24152121, 24344282, 24980502, 26496610, 27889239, 33762348, 33961781, 35271311, 37172566, 15078903, 32296183, 26186194]

Intercellular roles and location: intracellular

Target: VPS26A
Identifier: O75436
Protein name: Vacuolar protein sorting-associated protein 26A